Bromide (cpd22474) in ModelSEED biochemistry

formula BrR, charge 0; SMILES *Br

Synonyms: an organobromine compound

MetaCyc Bromide

Formed in:
- H2O2 + 2 H+ + HBr + RH <=> 2 H2O + Bromide (rxn21640, EC 1.11.1.18)
- H2O2 + 2 H+ + HBr + RH <=> 2 H2O + Bromide (rxn40657, EC 1.11.1.18)